# TULP4
Organism: Homo sapiens
Identifier: Q9NRJ4
Protein name: Tubby-related protein 4

Regulation collected from pathway and interaction resources:
Signalling regulators without a cited paper, each activates TULP4: EEF2K [Wang]
AR (Androgen receptor) regulates transcription of TULP4 [HTRIdb; PMID 20610535]
FOXP3 (Forkhead box protein P3) regulates transcription of TULP4 [HTRIdb; PMID 20554955]
HIF1A (Hypoxia-inducible factor 1-alpha) regulates transcription of TULP4 [HTRIdb; PMID 19828020]
Binding partners, no direction known: ABL1 [DOMINO, SPIKE; PMID 17474147]; FYN [DOMINO, SPIKE; PMID 17474147]; PIK3R1 [DOMINO, SPIKE; PMID 17474147]; SRC [DOMINO, SPIKE; PMID 17474147]

Intercellular roles and location: intracellular